Hymecromone
Mus musculus, Comparative Toxicogenomics Database, MeSH D006923

Interactions in context:
- ABCG2 protein affects the export of Hymecromone analog (PMID 15598971)
- Hymecromone inhibits the reaction [Dietary Fats results in decreased expression of ADIPOQ protein] (PMID 24661945)
- Hymecromone inhibits the reaction [Dietary Fats results in decreased activity of CAT protein] (PMID 24661945)
- Hymecromone inhibits the reaction [Dietary Fats results in increased activity of CYP2E1 protein] (PMID 24661945)
- SULT1A1 protein results in increased sulfation of Hymecromone (PMID 11181495)
- UGT1A6A protein results in increased glucuronidation of Hymecromone (PMID 8068691)

Effects on cell and tissue processes:
- Hymecromone inhibits the reaction [Dietary Fats results in decreased glutathione peroxidase activity], in Liver (PMID 24661945)
- Hymecromone inhibits the reaction [Dietary Fats results in increased hydrogen peroxide biosynthetic process], in Liver, Cytosol (PMID 24661945)
- Hymecromone inhibits the reaction [Dietary Fats results in increased lipid catabolic process], in Liver, Cytosol (PMID 24661945)
- Hymecromone inhibits the reaction [Dietary Fats results in decreased superoxide dismutase activity], in Liver (PMID 24661945)
- Hymecromone inhibits the reaction [Dietary Fats results in increased triglyceride biosynthetic process], in Plasma (PMID 24661945)
